YTHDF2: innate immunity interactions
Curated in InnateDB. Organism: Homo sapiens.

BMI1 physically associates with YTHDF2 (physical association). coimmunoprecipitation, epithelial cell, prostate gland, PMID 24457600
RNF2 (RING1B) physically associates with YTHDF2 (physical association). anti bait coimmunoprecipitation, epithelial cell, prostate gland, PMID 24457600